ModelSEED biochemistry: compounds

phosphatidylinositol mannoside hexa-mannose (tuberculosis) (cpd15925): formula C80H144O43P, charge -1, mass 1823.0; BiGG PIM6; reaction: GDP-mannose + phosphatidylinositol mannoside penta-mannose (tuberculosis) <=> GDP + H+ + phosphatidylinositol mannoside hexa-mannose (tuberculosis) (rxn10711)
arabinan-arabinofuranose-galactofuranosyl(30)-rhamanosyl-N-acetylglucosamyl-undecaprenyl diphosphate (M tb) (cpd15929): formula C938H1525NO722P2, charge -2, mass 24409.0; BiGG arabinanagalfragund; reaction: arabinofuranose-galactofuranosyl(30)-rhamanosyl-N-acetylglucosamyl-undecaprenyl diphosphate (M tb) + arabinan complex (Mtb) <=> H2O + arabinan-arabinofuranose-galactofuranosyl(30)-rhamanosyl-N-acetylglucosamyl-undecaprenyl diphosphate (M tb) (rxn10695)
cardiolipin (dihexadecanoyl, dimethylstearoyl) (cpd15939): formula C79H152O17P2, charge -2, mass 1434.0; BiGG clpn160190; reaction: 2 Phosphatidylglycerol (hexadecanoyl, methylstearoyl) <=> Glycerol + cardiolipin (dihexadecanoyl, dimethylstearoyl) (rxn10678)
10 hydroxy octa-methyl tetracontatricosanoic acid (C34:0, 8 methyl-branched carbons, 1 hydroxylated carbon) (cpd15959): formula C42H83O3, charge -1, mass 635.0; BiGG homtta; reaction: NADPH + O2 + H+ + octa-methyl tetracontatricosanoic acid (C34:0, 8 methyl-branched carbons) <=> H2O + NADP + 10 hydroxy octa-methyl tetracontatricosanoic acid (C34:0, 8 methyl-branched carbons, 1 hydroxylated carbon) (rxn10747)
phenolic glycolipid (Mtb) (cpd15977): formula C121H226O18, charge 0, mass 1966.0; BiGG mfrrppdima; reaction: 4 S-Adenosyl-L-methionine + fucose rhamnose rhamnose phenol phthiocerol dimycocerosate (Mtb) <=> 4 S-Adenosyl-homocysteine + 4 H+ + phenolic glycolipid (Mtb) (rxn10703)
mycothiol conjugated methanol (cpd15997): formula C18H32N2O13S, charge 0, mass 516.0; BiGG mshfald; reaction: NAD + mycothiol conjugated methanol <=> NADH + H+ + mycothiol conjugated aldehyde (rxn10805)
octa-methyl dotriacontanoic acid (C32:0 with 7 methyl branches) (cpd16002): formula C40H79O2, charge -1, mass 591.0; BiGG omdtria; reaction: 2 NADPH + 3 H+ + D-methylmalonyl-CoA + hepta-methyl triacontanoic acid (C30:0, plus 7 methyl branches) <=> H2O + 2 NADP + CoA + CO2 + octa-methyl dotriacontanoic acid (C32:0 with 7 methyl branches) (rxn10728)
Phosphatidylglycerol (dimethylstearoyl, C19:0) (cpd16010): formula C44H86O10P, charge -1, mass 805.0; BiGG pg190; reaction: H2O + Phosphatidylglycerophosphate (dituberculostearoyl, C19:0) <=> Phosphate + H+ + Phosphatidylglycerol (dimethylstearoyl, C19:0) (rxn10714)
sulfonated tetra-acyl trehalose (cpd16035): formula C149H287O18S, charge -1, mass 2395.0; BiGG sl1; reaction: 4 H+ + Palmitate + hepta-methyl triacontanoic acid (C30:0, plus 7 methyl branches) + 2 octa-methyl tetracontatricosanoic acid (C34:0, 8 methyl-branched carbons) + trehalose 2 sulfate <=> 4 H2O + sulfonated tetra-acyl trehalose (rxn10742)
tetra-acyl trehalose (cpd16040): formula C149H288O15, charge 0, mass 2316.0; BiGG tat; reaction: 4 H+ + Palmitate + TRHL + hepta-methyl triacontanoic acid (C30:0, plus 7 methyl branches) + 2 octa-methyl tetracontatricosanoic acid (C34:0, 8 methyl-branched carbons) <=> 4 H2O + tetra-acyl trehalose (rxn10674)
tetramycolyl hexaarabinoside (tdm1+tdm2+tre) (Mtb) (cpd16044): formula C360H684O40, charge 0, mass 5644.0; synonyms tetramycolyl hexaarabinoside (tdm1 + tdm2 +tre) (Mtb); tetramycolyl-hexaarabinoside--tdm1--tdm2-tre---Mtb; BiGG tmha1; reaction: TRHL + trehalose dimycolate (alpha mycolate+methoxymycolate) <=> 2 H2O + tetramycolyl hexaarabinoside (tdm1+tdm2+tre) (Mtb) (rxn10765)
tetramycolyl hexaarabinoside (tdm1+tdm3+tre) (Mtb) (cpd16045): formula C362H688O40, charge 0, mass 5672.0; synonyms tetramycolyl hexaarabinoside (tdm1 + tdm3 + tre) (Mtb); tetramycolyl-hexaarabinoside--tdm1--tdm3--tre---Mtb; BiGG tmha2; reaction: TRHL + trehalose dimycolate (alpha mycolate+methoxymycolate) + trehalose dimycolate (alpha mycolate+ketomycolate) <=> 2 H2O + tetramycolyl hexaarabinoside (tdm1+tdm3+tre) (Mtb) (rxn10726)
tetramycolyl hexaarabinoside (tdm1+tdm4+tre) (Mtb) (cpd16046): formula C362H686O39, charge 0, mass 5654.0; synonyms tetramycolyl hexaarabinoside (tdm1 + tdm4 + tre) (Mtb); tetramycolyl-hexaarabinoside--tdm1--tdm4--tre---Mtb; BiGG tmha3; reaction: TRHL + trehalose dimycolate (alpha mycolate+methoxymycolate) <=> 2 H2O + tetramycolyl hexaarabinoside (tdm1+tdm4+tre) (Mtb) (rxn10724)
tetramycolyl hexaarabinoside (tdm2+tdm3+tre) (Mtb) (cpd16047): formula C362H690O41, charge 0, mass 5690.0; synonyms tetramycolyl hexaarabinoside (tdm2 + tdm3 + tre) (Mtb); tetramycolyl-hexaarabinoside--tdm2--tdm3--tre---Mtb; BiGG tmha4; reaction: TRHL + trehalose dimycolate (alpha mycolate+methoxymycolate) + trehalose dimycolate (alpha mycolate+ketomycolate) <=> 2 H2O + 2 H+ + tetramycolyl hexaarabinoside (tdm2+tdm3+tre) (Mtb) (rxn10685)
tetramycolyl hexaarabinoside (tdm2+tdm4+tre) (Mtb) (cpd16048): formula C362H688O40, charge 0, mass 5672.0; synonyms tetramycolyl hexaarabinoside (tdm2 + tdm4 + tre) (Mtb); tetramycolyl-hexaarabinoside--tdm2--tdm4--tre---Mtb; BiGG tmha5; reaction: TRHL + trehalose dimycolate (alpha mycolate+methoxymycolate) <=> 2 H2O + tetramycolyl hexaarabinoside (tdm2+tdm4+tre) (Mtb) (rxn10749)
tetramycolyl hexaarabinoside (tdm3+tdm4+tre) (Mtb) (cpd16049): formula C364H692O40, charge 0, mass 5700.0; synonyms tetramycolyl hexaarabinoside (tdm3 + tdm4 + tre) (Mtb); tetramycolyl-hexaarabinoside--tdm3--tdm4--tre---Mtb; BiGG tmha6; reaction: TRHL + trehalose dimycolate (alpha mycolate+methoxymycolate) + trehalose dimycolate (alpha mycolate+ketomycolate) <=> 2 H2O + tetramycolyl hexaarabinoside (tdm3+tdm4+tre) (Mtb) (rxn10673)
Undecaprenyl-diphospho-N-glycolylmuramoyl-(N-acetylglucosamine)-L-ala-D-glu-meso-2,6-diaminopimeloyl-D-ala-D-ala (cpd16053): formula C95H152N8O29P2, charge -4, mass 1930.0; BiGG ugagmda; reaction: UDP-N-acetylglucosamine + Undecaprenyl-diphospho-N-glycolylmuramoyl-L-alanyl-D-glutamyl-meso-2,6-diaminopimeloyl-D-alanyl-D-alanine <=> UDP + H+ + Undecaprenyl-diphospho-N-glycolylmuramoyl-(N-acetylglucosamine)-L-ala-D-glu-meso-2,6-diaminopimeloyl-D-ala-D-ala (rxn10776)
3"-Adenylylstreptomycin (cpd16061): BiGG 3AStmyn; reaction: ATP + H+ + Streptomycin <=> PPi + 3"-Adenylylstreptomycin (rxn10881)
Diglucosyl Diglyceride (SA) (cpd16063): BiGG DGDG_SA
SA Free Fatty Acids (cpd16064): BiGG SA_FREE_FA; reaction: 10.1 Palmitate + 7.7 fa11 + 18.1 fa12 + 19.3 fa3 + 32.7 fa4 + 4.7 fa6 <=> SA Free Fatty Acids (rxn10882)
[deleted 38182 02:22-Amino-4-hydroxy-6-(erythro-1,2,3-trihydroxypropyl)dihydropteridine triphosphate (cpd16065): 
CDPdiacylglycerol (E coli) (cpd16066): BiGG cdpdag_EC
Cardiolipin (Saureus) (cpd16068): BiGG clpn_SA; reaction: 0.04 Phosphatidylglycerol (Saureus) <=> Glycerol + 0.02 Cardiolipin (Saureus) (rxn10856)
Diglucosyl-diacylglycerol (SA) (cpd16069): BiGG dgdcg_SA
Diglucosyl-diacylglycerol (SA) 2 (cpd16070): BiGG dgdcg_SA2; reaction: 50 UDP-glucose + Glcbeta1->3acyl2Gro <=> 50 UDP + Diglucosyl-diacylglycerol (SA) 2 (rxn10894)
Glucosyl Phosphoglycerol (SA) (cpd16073): BiGG glcp_SA; reaction: 2 glycerol teichoic acid (n=25), unlinked, + 2 glycerol teichoic acid (n=25), unlinked, unsubstituted + 2 glycerol teichoic acid (n=25), unlinked, D-ala substituted <=> Glucosyl Phosphoglycerol (SA) (rxn10861)
N-Acetyl-L-2-amino-6-oxopimelate reduced (cpd16079): BiGG nal2a6o; reaction: Phosphonoalanine + N-Acetyl-L-2-amino-6-oxopimelate reduced <=> 3-Phosphonopyruvate + N-acetyl-LL-2,6-diaminopimelate (rxn10866)
Phosphatidylananine_SA (cpd16081): BiGG pala_SA
Phosphatidylalanine_SA2 (cpd16082): BiGG pala_SA2; reaction: L-Alanine + 0.02 CDPdiacylglycerol (Saureus) <=> CMP + H+ + 0.02 Phosphatidylalanine_SA2 (rxn10870)
Phosphatidylethanolamine (Saureus) (cpd16083): BiGG pe_EC, pe_HP, pe_SA; reaction: H+ + 0.02 phosphatidylserine (Saureus) <=> CO2 + 0.02 Phosphatidylethanolamine (Saureus) (rxn10879)
Phosphatidylglycine_SA (cpd16086): BiGG pgly_SA
Phosphatidylglycine_SA2 (cpd16087): BiGG pgly_SA2; reaction: Glycine + 0.02 CDPdiacylglycerol (Saureus) <=> CMP + H+ + 0.02 Phosphatidylglycine_SA2 (rxn10873)
Phosphatidylleucine_SA (cpd16089): BiGG pleu_SA
Phosphatidylleucine_SA2 (cpd16090): BiGG pleu_SA2; reaction: L-Leucine + 0.02 CDPdiacylglycerol (Saureus) <=> CMP + H+ + 0.02 Phosphatidylleucine_SA2 (rxn10876)
Phosphatidyllysine_SA (cpd16091): BiGG plys_SA
Phosphatidyllysine_SA2 (cpd16092): BiGG plys_SA2; reaction: L-Lysine + 0.02 CDPdiacylglycerol (Saureus) <=> CMP + H+ + 0.02 Phosphatidyllysine_SA2 (rxn10877)
Cardiolipin-Hpylori (cpd16096): BiGG clpn_HP; reaction: 2 PhosphatidylglycerolHpspecific <=> Glycerol + Cardiolipin-Hpylori (rxn11015)
LipopolysacharideHpspecific (cpd16107): BiGG lps_HP; reaction: UDP-glucose + 2 UDP-N-acetylglucosamine + 2 UDP-galactose + 3 GDP-L-fucose + ADP-D-glycero-D-manno-heptose + core-lps-hp <=> ADP + 5 UDP + 3 GDP + LipopolysacharideHpspecific (rxn10920)
adenosine-3,5-biphosphate (cpd16124): reaction: H2O + 3-phosphoadenylylsulfate + trdrd <=> Sulfite + trdox + adenosine-3,5-biphosphate (rxn11037)
an acyl-CoA(n-2) (cpd16128): reaction: CoA + a beta-ketoacyl-CoA(n) <=> Acetyl-CoA + an acyl-CoA(n-2) (rxn11041)
a fatty-acid(n) (cpd16129): reaction: ATP + CoA + a fatty-acid(n) <=> PPi + AMP + an acyl-CoA(n) (rxn11042)
amylopectin(n-1) (cpd16138): reaction: H2O + amylopectin(n) <=> D-Glucose + amylopectin(n-1) (rxn11055)
amylopectin(n-m) (cpd16140): reaction: H2O + amylopectin(n) <=> maltodextrin(m) + amylopectin(n-m) (rxn11056)
amylopectin(n-2) (cpd16141): reaction: H2O + amylopectin(n) <=> Maltose + amylopectin(n-2) (rxn11057)
amylose(n-m) (cpd16144): reaction: H2O + amylose(n) <=> maltodextrin(m) + amylose(n-m) (rxn11059)
amylose(n-2) (cpd16145): reaction: H2O + amylose(n) <=> Maltose + amylose(n-2) (rxn11060)
arbitin-6-phoshate (cpd16147): reaction: H2O + arbitin-6-phoshate <=> D-glucose-6-phosphate + Quinol (rxn11065)
Na(2+) (cpd16174): formula Na, charge 1, mass 0.0; SMILES [Na+]; InChIKey FKNQFGJONOIPTF-UHFFFAOYSA-N; synonyms Na(+); Na+; NaI; SODIUM ION; Sodium; Sodium cation; Sodium ion; Sodium(1+); KEGG C01330; MetaCyc NA+; ChEBI 29101; BiGG na1; obsolete
glycogen(n-m) (cpd16178): reaction: H2O + glycogen(n) <=> Maltodextrin + glycogen(n-m) (rxn11106)
glycogen(n-2) (cpd16179): reaction: H2O + glycogen(n) <=> Maltose + glycogen(n-2) (rxn11107)
L-alanyl-tRNA(ala) (cpd16181): reaction: ATP + L-Alanine + tRNA(Ala) <=> PPi + AMP + L-alanyl-tRNA(ala) (rxn11112)
L-asparaginyl-tRNA(asn) (cpd16182): reaction: ATP + L-Asparagine + tRNA(Asn) <=> PPi + AMP + L-asparaginyl-tRNA(asn) (rxn11114)
L-aspartyl-tRNA(asp) (cpd16183): reaction: ATP + L-Aspartate + tRNA(Asp) <=> PPi + AMP + L-aspartyl-tRNA(asp) (rxn11115)
cysteine-sulfinic acid (cpd16184): formula C3H6NO4S, charge 1, mass 0.0; BiGG 3sala; reaction: O2 + L-Cysteine <=> H+ + cysteine-sulfinic acid (rxn11117)
10-formylmethionyl-tRNA(met) (cpd16193): reaction: H2O + 10-Formyltetrahydrofolate + L-Methionyl-tRNA <=> Tetrahydrofolate + 10-formylmethionyl-tRNA(met) (rxn11129)
gentobiose (cpd16211): reaction: H2O + gentobiose <=> 2 beta-D-Glucose (rxn11215)
N6-(L-1-carboxyethyl)-L-lysine (cpd16213): reaction: NADPH + Pyruvate + L-Lysine <=> H2O + NADP + N6-(L-1-carboxyethyl)-L-lysine (rxn11218)
2-oxo-4-hexenediote (cpd16225): reaction: 2-oxo-4-hexenediote <=> 2-oxo-3-hexenodiote (rxn11287)
2-oxo-3-hexenodiote (cpd16226): reaction: 2-oxo-4-hexenediote <=> 2-oxo-3-hexenodiote (rxn11287)
PROT (cpd16227): reaction: 430.6 ATP + 3.6 L-Glutamate + 9.2 Glycine + 8.6 L-Alanine + 7.2 L-Lysine + 3.1 L-Aspartate + 4.1 L-Arginine + 6.4 L-Glutamine + 5.1 L-Serine + 2.5 L-Methionine + 1.7 L-Tryptophan + 3.8 L-Phenylalanine + 2.7 L-Tyrosine + 3.4 L-Cysteine + 8.7 L-Leucine + 1.5 L-Histidine + 3.5 L-Proline + 5.9 L-Asparagine + 7.2 L-Valine + 5.6 L-Threonine + 6.1 L-Isoleucine <=> 430.6 ADP + 430.6 Phosphate + 100 PROT (rxn11295)